1,2-Dimethylhydrazine (part 8 of 21)
Mus musculus, Comparative Toxicogenomics Database, MeSH D019813

- [1,2-Dimethylhydrazine co-treated with Folic Acid] results in decreased expression of EPB41L4B mRNA (PMID 22206623)
- [1,2-Dimethylhydrazine co-treated with Folic Acid] results in decreased expression of EPC1 mRNA (PMID 22206623)
- [1,2-Dimethylhydrazine co-treated with Folic Acid] results in decreased expression of EPCAM mRNA (PMID 22206623)
- [1,2-Dimethylhydrazine co-treated with Folic Acid] results in decreased expression of EPHA2 mRNA (PMID 22206623)
- [1,2-Dimethylhydrazine co-treated with Folic Acid] results in increased expression of EPHB3 mRNA (PMID 22206623)
- [1,2-Dimethylhydrazine co-treated with Folic Acid] results in decreased expression of EPHX2 mRNA (PMID 22206623)
- Folic Acid inhibits the reaction [1,2-Dimethylhydrazine results in decreased expression of EPN1 mRNA] (PMID 22206623)
- [1,2-Dimethylhydrazine co-treated with Folic Acid] results in decreased expression of EPS15 mRNA (PMID 22206623)
- [1,2-Dimethylhydrazine co-treated with Folic Acid] results in decreased expression of EPS15L1 mRNA (PMID 22206623)
- [1,2-Dimethylhydrazine co-treated with Folic Acid] results in decreased expression of EPS8 mRNA (PMID 22206623)
- [1,2-Dimethylhydrazine co-treated with Folic Acid] results in decreased expression of ERAL1 mRNA (PMID 22206623)
- Folic Acid inhibits the reaction [1,2-Dimethylhydrazine results in increased expression of ERCC3 mRNA] (PMID 22206623)
- [1,2-Dimethylhydrazine co-treated with Folic Acid] results in increased expression of ERCC4 mRNA (PMID 22206623)
- [1,2-Dimethylhydrazine co-treated with Folic Acid] results in increased expression of ERCC6L2 mRNA (PMID 22206623)
- [1,2-Dimethylhydrazine co-treated with Folic Acid] results in decreased expression of ERCC8 mRNA (PMID 22206623)
- Folic Acid inhibits the reaction [1,2-Dimethylhydrazine results in increased expression of ERDR1X mRNA] (PMID 22206623)
- [1,2-Dimethylhydrazine co-treated with Folic Acid] results in decreased expression of ERF mRNA (PMID 22206623)
- [1,2-Dimethylhydrazine co-treated with Folic Acid] results in decreased expression of ERG28 mRNA (PMID 22206623)
- [1,2-Dimethylhydrazine co-treated with Folic Acid] results in increased expression of ERGIC3 mRNA (PMID 22206623)
- [1,2-Dimethylhydrazine co-treated with Folic Acid] results in decreased expression of ERH mRNA (PMID 22206623)
- [1,2-Dimethylhydrazine co-treated with Folic Acid] results in decreased expression of ERLEC1 mRNA (PMID 22206623)
- Folic Acid inhibits the reaction [1,2-Dimethylhydrazine results in decreased expression of ERMP1 mRNA] (PMID 22206623)
- [1,2-Dimethylhydrazine co-treated with Folic Acid] results in decreased expression of ERP29 mRNA (PMID 22206623)
- Folic Acid inhibits the reaction [1,2-Dimethylhydrazine results in decreased expression of ESCO1 mRNA] (PMID 22206623)
- [1,2-Dimethylhydrazine co-treated with Folic Acid] results in decreased expression of ESD mRNA (PMID 22206623)
- [1,2-Dimethylhydrazine co-treated with Folic Acid] results in increased expression of ESF1 mRNA (PMID 22206623)
- [1,2-Dimethylhydrazine co-treated with Folic Acid] results in decreased expression of ESRP1 mRNA (PMID 22206623)
- [1,2-Dimethylhydrazine co-treated with Folic Acid] results in decreased expression of ESS2 mRNA (PMID 22206623)
- [1,2-Dimethylhydrazine co-treated with Folic Acid] results in decreased expression of ETFA mRNA (PMID 22206623)
- [1,2-Dimethylhydrazine co-treated with Folic Acid] results in decreased expression of ETHE1 mRNA (PMID 22206623)
- [1,2-Dimethylhydrazine co-treated with Folic Acid] results in decreased expression of ETL4 mRNA (PMID 22206623)
- [NFE2L2 protein affects the susceptibility to 1,2-Dimethylhydrazine] which results in increased expression of ETS1 mRNA (PMID 26388957)
- Folic Acid inhibits the reaction [1,2-Dimethylhydrazine results in increased expression of ETS2 mRNA] (PMID 22206623)
- Folic Acid inhibits the reaction [1,2-Dimethylhydrazine results in increased expression of ETV4 mRNA] (PMID 22206623)
- Folic Acid inhibits the reaction [1,2-Dimethylhydrazine results in increased expression of ETV6 mRNA] (PMID 22206623)
- [1,2-Dimethylhydrazine co-treated with Folic Acid] results in decreased expression of EVA1A mRNA (PMID 22206623)
- Folic Acid inhibits the reaction [1,2-Dimethylhydrazine results in increased expression of EVC2 mRNA] (PMID 22206623)
- [1,2-Dimethylhydrazine co-treated with Folic Acid] results in increased expression of EVI5L mRNA (PMID 22206623)
- [1,2-Dimethylhydrazine co-treated with Folic Acid] results in increased expression of EWSR1 mRNA (PMID 22206623)
- [1,2-Dimethylhydrazine co-treated with Folic Acid] results in decreased expression of EXO5 mRNA (PMID 22206623)
- Folic Acid inhibits the reaction [1,2-Dimethylhydrazine results in decreased expression of EXOC2 mRNA] (PMID 22206623)
- [1,2-Dimethylhydrazine co-treated with Folic Acid] results in decreased expression of EXOC3L4 mRNA (PMID 22206623)
- [1,2-Dimethylhydrazine co-treated with Folic Acid] results in decreased expression of EXOC8 mRNA (PMID 22206623)
- Folic Acid inhibits the reaction [1,2-Dimethylhydrazine results in increased expression of EXOSC10 mRNA] (PMID 22206623)
- [1,2-Dimethylhydrazine co-treated with Folic Acid] results in increased expression of EXOSC2 mRNA (PMID 22206623)
- Folic Acid inhibits the reaction [1,2-Dimethylhydrazine results in increased expression of EXOSC4 mRNA] (PMID 22206623)
- [1,2-Dimethylhydrazine co-treated with Folic Acid] results in decreased expression of EXOSC5 mRNA (PMID 22206623)
- [1,2-Dimethylhydrazine co-treated with Folic Acid] results in decreased expression of EXOSC6 mRNA (PMID 22206623)
- [1,2-Dimethylhydrazine co-treated with Folic Acid] results in decreased expression of EXOSC8 mRNA (PMID 22206623)
- [1,2-Dimethylhydrazine co-treated with Folic Acid] results in decreased expression of EXT2 mRNA (PMID 22206623)
- [1,2-Dimethylhydrazine co-treated with Folic Acid] results in decreased expression of EXTL2 mRNA (PMID 22206623)
- [1,2-Dimethylhydrazine co-treated with Folic Acid] results in increased expression of EXTL3 mRNA (PMID 22206623)
- [1,2-Dimethylhydrazine co-treated with Folic Acid] results in increased expression of EZH1 mRNA (PMID 22206623)
- [1,2-Dimethylhydrazine co-treated with Folic Acid] results in decreased expression of EZR mRNA (PMID 22206623)
- [1,2-Dimethylhydrazine co-treated with Folic Acid] results in decreased expression of F11R mRNA (PMID 22206623)
- [1,2-Dimethylhydrazine co-treated with Folic Acid] results in decreased expression of F2R mRNA (PMID 22206623)
- [1,2-Dimethylhydrazine co-treated with Folic Acid] results in decreased expression of F3 mRNA (PMID 22206623)
- [1,2-Dimethylhydrazine co-treated with Folic Acid] results in increased expression of F9 mRNA (PMID 22206623)
- [1,2-Dimethylhydrazine co-treated with Folic Acid] results in decreased expression of FAAP20 mRNA (PMID 22206623)
- [1,2-Dimethylhydrazine co-treated with Folic Acid] results in increased expression of FABP3 mRNA (PMID 22206623)
- [1,2-Dimethylhydrazine co-treated with Folic Acid] results in decreased expression of FABP4 mRNA (PMID 22206623)
- Folic Acid inhibits the reaction [1,2-Dimethylhydrazine results in increased expression of FADS1 mRNA] (PMID 22206623)
- [1,2-Dimethylhydrazine co-treated with Folic Acid] results in decreased expression of FADS3 mRNA (PMID 22206623)
- [1,2-Dimethylhydrazine co-treated with Folic Acid] results in decreased expression of FAHD1 mRNA (PMID 22206623)
- [1,2-Dimethylhydrazine co-treated with Folic Acid] results in increased expression of FAM107B mRNA (PMID 22206623)
- [1,2-Dimethylhydrazine co-treated with Folic Acid] results in decreased expression of FAM114A1 mRNA (PMID 22206623)
- [1,2-Dimethylhydrazine co-treated with Folic Acid] results in decreased expression of FAM114A2 mRNA (PMID 22206623)
- [1,2-Dimethylhydrazine co-treated with Folic Acid] results in increased expression of FAM117B mRNA (PMID 22206623)
- [1,2-Dimethylhydrazine co-treated with Folic Acid] results in decreased expression of FAM118B mRNA (PMID 22206623)
- [1,2-Dimethylhydrazine co-treated with Folic Acid] results in decreased expression of FAM120A mRNA (PMID 22206623)
- [1,2-Dimethylhydrazine co-treated with Folic Acid] results in decreased expression of FAM149A mRNA (PMID 22206623)
- [1,2-Dimethylhydrazine co-treated with Folic Acid] results in decreased expression of FAM162A mRNA (PMID 22206623)
- [1,2-Dimethylhydrazine co-treated with Folic Acid] results in increased expression of FAM168A mRNA (PMID 22206623)
- [1,2-Dimethylhydrazine co-treated with Folic Acid] results in decreased expression of FAM168B mRNA (PMID 22206623)
- [1,2-Dimethylhydrazine co-treated with Folic Acid] results in decreased expression of FAM174A mRNA (PMID 22206623)
- [1,2-Dimethylhydrazine co-treated with Folic Acid] results in decreased expression of FAM174C mRNA (PMID 22206623)
- [1,2-Dimethylhydrazine co-treated with Folic Acid] results in increased expression of FAM209 mRNA (PMID 22206623)
- [1,2-Dimethylhydrazine co-treated with Folic Acid] results in decreased expression of FAM20B mRNA (PMID 22206623)
- [1,2-Dimethylhydrazine co-treated with Folic Acid] results in decreased expression of FAM220A mRNA (PMID 22206623)
- [1,2-Dimethylhydrazine co-treated with Folic Acid] results in decreased expression of FAM234A mRNA (PMID 22206623)
- [1,2-Dimethylhydrazine co-treated with Folic Acid] results in decreased expression of FAM32A mRNA (PMID 22206623)
- [1,2-Dimethylhydrazine co-treated with Folic Acid] results in decreased expression of FAM3A mRNA (PMID 22206623)
- [1,2-Dimethylhydrazine co-treated with Folic Acid] results in decreased expression of FAM3B mRNA (PMID 22206623)
- Folic Acid inhibits the reaction [1,2-Dimethylhydrazine results in increased expression of FAM3D mRNA] (PMID 22206623)
- [1,2-Dimethylhydrazine co-treated with Folic Acid] results in increased expression of FAM50A mRNA (PMID 22206623)
- [1,2-Dimethylhydrazine co-treated with Folic Acid] results in increased expression of FAM53C mRNA (PMID 22206623)
- [1,2-Dimethylhydrazine co-treated with Folic Acid] results in increased expression of FAM89B mRNA (PMID 22206623)
- [1,2-Dimethylhydrazine co-treated with Folic Acid] results in decreased expression of FAM98A mRNA (PMID 22206623)
- [1,2-Dimethylhydrazine co-treated with Folic Acid] results in decreased expression of FANCL mRNA (PMID 22206623)
- Folic Acid inhibits the reaction [1,2-Dimethylhydrazine results in decreased expression of FAP mRNA] (PMID 22206623)
- [1,2-Dimethylhydrazine co-treated with Folic Acid] results in decreased expression of FARP1 mRNA (PMID 22206623)
- [1,2-Dimethylhydrazine co-treated with Folic Acid] results in decreased expression of FARP2 mRNA (PMID 22206623)
- Folic Acid inhibits the reaction [1,2-Dimethylhydrazine results in increased expression of FARSA mRNA] (PMID 22206623)
- [1,2-Dimethylhydrazine co-treated with Folic Acid] results in increased expression of FASTKD5 mRNA (PMID 22206623)
- [1,2-Dimethylhydrazine co-treated with Folic Acid] results in decreased expression of FBH1 mRNA (PMID 22206623)
- [1,2-Dimethylhydrazine co-treated with Folic Acid] results in decreased expression of FBL mRNA (PMID 22206623)
- [1,2-Dimethylhydrazine co-treated with Folic Acid] results in increased expression of FBLIM1 mRNA (PMID 22206623)
- [1,2-Dimethylhydrazine co-treated with Folic Acid] results in decreased expression of FBLN1 mRNA (PMID 22206623)
- [1,2-Dimethylhydrazine co-treated with Folic Acid] results in decreased expression of FBP1 mRNA (PMID 22206623)
- [1,2-Dimethylhydrazine co-treated with Folic Acid] results in decreased expression of FBRSL1 mRNA (PMID 22206623)
- [1,2-Dimethylhydrazine co-treated with Folic Acid] results in decreased expression of FBXL20 mRNA (PMID 22206623)
- [1,2-Dimethylhydrazine co-treated with Folic Acid] results in decreased expression of FBXL3 mRNA (PMID 22206623)
- [1,2-Dimethylhydrazine co-treated with Folic Acid] results in decreased expression of FBXL6 mRNA (PMID 22206623)
- [1,2-Dimethylhydrazine co-treated with Folic Acid] results in decreased expression of FBXL8 mRNA (PMID 22206623)
- [1,2-Dimethylhydrazine co-treated with Folic Acid] results in decreased expression of FBXO11 mRNA (PMID 22206623)
- Folic Acid inhibits the reaction [1,2-Dimethylhydrazine results in decreased expression of FBXO2 mRNA] (PMID 22206623)
- [1,2-Dimethylhydrazine co-treated with Folic Acid] results in increased expression of FBXO22 mRNA (PMID 22206623)
- [1,2-Dimethylhydrazine co-treated with Folic Acid] results in decreased expression of FBXO25 mRNA (PMID 22206623)
- [1,2-Dimethylhydrazine co-treated with Folic Acid] results in decreased expression of FBXO38 mRNA (PMID 22206623)
- Folic Acid inhibits the reaction [1,2-Dimethylhydrazine results in decreased expression of FBXO4 mRNA] (PMID 22206623)
- [1,2-Dimethylhydrazine co-treated with Folic Acid] results in decreased expression of FBXO9 mRNA (PMID 22206623)
- [1,2-Dimethylhydrazine co-treated with Folic Acid] results in decreased expression of FBXW11 mRNA (PMID 22206623)
- [1,2-Dimethylhydrazine co-treated with Folic Acid] results in increased expression of FBXW5 mRNA (PMID 22206623)
- [1,2-Dimethylhydrazine co-treated with Folic Acid] results in decreased expression of FCGR4 mRNA (PMID 22206623)
- [1,2-Dimethylhydrazine co-treated with Folic Acid] results in decreased expression of FCGRT mRNA (PMID 22206623)
- [1,2-Dimethylhydrazine co-treated with Folic Acid] results in decreased expression of FCHSD2 mRNA (PMID 22206623)
- [1,2-Dimethylhydrazine co-treated with Folic Acid] results in decreased expression of FDFT1 mRNA (PMID 22206623)
- Folic Acid inhibits the reaction [1,2-Dimethylhydrazine results in increased expression of FDPS mRNA] (PMID 22206623)
- [1,2-Dimethylhydrazine co-treated with Folic Acid] results in decreased expression of FDX1 mRNA (PMID 22206623)
- [1,2-Dimethylhydrazine co-treated with Folic Acid] results in decreased expression of FDX2 mRNA (PMID 22206623)
- [1,2-Dimethylhydrazine co-treated with Folic Acid] results in decreased expression of FDXR mRNA (PMID 22206623)
- Folic Acid inhibits the reaction [1,2-Dimethylhydrazine results in decreased expression of FECH mRNA] (PMID 22206623)
- [1,2-Dimethylhydrazine co-treated with Folic Acid] results in decreased expression of FEM1A mRNA (PMID 22206623)
- Folic Acid inhibits the reaction [1,2-Dimethylhydrazine results in increased expression of FES mRNA] (PMID 22206623)
- [1,2-Dimethylhydrazine co-treated with Folic Acid] results in increased expression of FEZ2 mRNA (PMID 22206623)
- [1,2-Dimethylhydrazine co-treated with Folic Acid] results in decreased expression of FH1 mRNA (PMID 22206623)
- [1,2-Dimethylhydrazine co-treated with Folic Acid] results in decreased expression of FHIP1A mRNA (PMID 22206623)
- [1,2-Dimethylhydrazine co-treated with Folic Acid] results in decreased expression of FHIP1B mRNA (PMID 22206623)
- Folic Acid inhibits the reaction [1,2-Dimethylhydrazine results in decreased expression of FHIP2A mRNA] (PMID 22206623)
- [1,2-Dimethylhydrazine co-treated with Folic Acid] results in decreased expression of FHIP2B mRNA (PMID 22206623)
- [1,2-Dimethylhydrazine co-treated with Folic Acid] results in decreased expression of FHL1 mRNA (PMID 22206623)
- [1,2-Dimethylhydrazine co-treated with Folic Acid] results in decreased expression of FHL2 mRNA (PMID 22206623)
- Folic Acid inhibits the reaction [1,2-Dimethylhydrazine results in decreased expression of FHL3 mRNA] (PMID 22206623)
- Folic Acid inhibits the reaction [1,2-Dimethylhydrazine results in increased expression of FHOD1 mRNA] (PMID 22206623)
- [1,2-Dimethylhydrazine co-treated with Folic Acid] results in decreased expression of FIBP mRNA (PMID 22206623)
- [1,2-Dimethylhydrazine co-treated with Folic Acid] results in decreased expression of FIG4 mRNA (PMID 22206623)
- [1,2-Dimethylhydrazine co-treated with Folic Acid] results in decreased expression of FIZ1 mRNA (PMID 22206623)
- Folic Acid inhibits the reaction [1,2-Dimethylhydrazine results in decreased expression of FKBP14 mRNA] (PMID 22206623)
- [1,2-Dimethylhydrazine co-treated with Folic Acid] results in increased expression of FKBP1A mRNA (PMID 22206623)
- [1,2-Dimethylhydrazine co-treated with Folic Acid] results in decreased expression of FKBP1B mRNA (PMID 22206623)
- Folic Acid inhibits the reaction [1,2-Dimethylhydrazine results in increased expression of FKBP2 mRNA] (PMID 22206623)
- [1,2-Dimethylhydrazine co-treated with Folic Acid] results in decreased expression of FKBP3 mRNA (PMID 22206623)
- Folic Acid inhibits the reaction [1,2-Dimethylhydrazine results in increased expression of FKBP4 mRNA] (PMID 22206623)
- [1,2-Dimethylhydrazine co-treated with Folic Acid] results in increased expression of FKBP5 mRNA (PMID 22206623)
- [1,2-Dimethylhydrazine co-treated with Folic Acid] results in decreased expression of FKBP9 mRNA (PMID 22206623)
- [1,2-Dimethylhydrazine co-treated with Folic Acid] results in decreased expression of FKRP mRNA (PMID 22206623)
- [1,2-Dimethylhydrazine co-treated with Folic Acid] results in decreased expression of FLAD1 mRNA (PMID 22206623)
- [1,2-Dimethylhydrazine co-treated with Folic Acid] results in decreased expression of FLII mRNA (PMID 22206623)
- [1,2-Dimethylhydrazine co-treated with Folic Acid] results in increased expression of FLNA mRNA (PMID 22206623)
- [1,2-Dimethylhydrazine co-treated with Folic Acid] results in decreased expression of FLOT1 mRNA (PMID 22206623)
- [1,2-Dimethylhydrazine co-treated with Folic Acid] results in increased expression of FLOT2 mRNA (PMID 22206623)
- [1,2-Dimethylhydrazine co-treated with Folic Acid] results in increased expression of FLT3L mRNA (PMID 22206623)
- [1,2-Dimethylhydrazine co-treated with Folic Acid] results in decreased expression of FLYWCH2 mRNA (PMID 22206623)
- [1,2-Dimethylhydrazine co-treated with Folic Acid] results in decreased expression of FMC1 mRNA (PMID 22206623)
- Folic Acid inhibits the reaction [1,2-Dimethylhydrazine results in decreased expression of FMO5 mRNA] (PMID 22206623)
- [1,2-Dimethylhydrazine co-treated with Folic Acid] results in decreased expression of FNDC3B mRNA (PMID 22206623)
- [1,2-Dimethylhydrazine co-treated with Folic Acid] results in decreased expression of FNDC5 mRNA (PMID 22206623)
- Folic Acid inhibits the reaction [1,2-Dimethylhydrazine results in decreased expression of FNIP1 mRNA] (PMID 22206623)
- [1,2-Dimethylhydrazine co-treated with Folic Acid] results in decreased expression of FOS mRNA (PMID 22206623)
- Folic Acid inhibits the reaction [1,2-Dimethylhydrazine results in decreased expression of FOXJ3 mRNA] (PMID 22206623)
- Folic Acid inhibits the reaction [1,2-Dimethylhydrazine results in increased expression of FOXK2 mRNA] (PMID 22206623)
- [1,2-Dimethylhydrazine co-treated with Folic Acid] results in increased expression of FOXP4 mRNA (PMID 22206623)
- [1,2-Dimethylhydrazine co-treated with Folic Acid] results in decreased expression of FPGS mRNA (PMID 22206623)
- [1,2-Dimethylhydrazine co-treated with Folic Acid] results in decreased expression of FRA10AC1 mRNA (PMID 22206623)
- [1,2-Dimethylhydrazine co-treated with Folic Acid] results in decreased expression of FRAT1 mRNA (PMID 22206623)
- [1,2-Dimethylhydrazine co-treated with Folic Acid] results in decreased expression of FRG1 mRNA (PMID 22206623)
- [1,2-Dimethylhydrazine co-treated with Folic Acid] results in decreased expression of FRYL mRNA (PMID 22206623)
- [1,2-Dimethylhydrazine co-treated with Folic Acid] results in decreased expression of FTH1 mRNA (PMID 22206623)
- [1,2-Dimethylhydrazine co-treated with Folic Acid] results in increased expression of FTL1 mRNA (PMID 22206623)
- Folic Acid inhibits the reaction [1,2-Dimethylhydrazine results in increased expression of FUCA1 mRNA] (PMID 22206623)
- [1,2-Dimethylhydrazine co-treated with Folic Acid] results in decreased expression of FUNDC1 mRNA (PMID 22206623)
- Folic Acid inhibits the reaction [1,2-Dimethylhydrazine results in decreased expression of FUNDC2 mRNA] (PMID 22206623)
- [1,2-Dimethylhydrazine co-treated with Folic Acid] results in decreased expression of FUOM mRNA (PMID 22206623)
- [1,2-Dimethylhydrazine co-treated with Folic Acid] results in decreased expression of FURIN mRNA (PMID 22206623)
- [1,2-Dimethylhydrazine co-treated with Folic Acid] results in decreased expression of FXN mRNA (PMID 22206623)
- [1,2-Dimethylhydrazine co-treated with Folic Acid] results in decreased expression of FXR1 mRNA (PMID 22206623)
- [1,2-Dimethylhydrazine co-treated with Folic Acid] results in increased expression of FXYD6 mRNA (PMID 22206623)
- Folic Acid inhibits the reaction [1,2-Dimethylhydrazine results in decreased expression of FYCO1 mRNA] (PMID 22206623)
- [1,2-Dimethylhydrazine co-treated with Folic Acid] results in decreased expression of FZD1 mRNA (PMID 22206623)
- Folic Acid inhibits the reaction [1,2-Dimethylhydrazine results in decreased expression of FZD4 mRNA] (PMID 22206623)
- [1,2-Dimethylhydrazine co-treated with Folic Acid] results in decreased expression of FZR1 mRNA (PMID 22206623)
- [1,2-Dimethylhydrazine co-treated with Folic Acid] results in decreased expression of G3BP1 mRNA (PMID 22206623)
- [1,2-Dimethylhydrazine co-treated with Folic Acid] results in decreased expression of G3BP2 mRNA (PMID 22206623)
- [1,2-Dimethylhydrazine co-treated with Folic Acid] results in decreased expression of G6PC3 mRNA (PMID 22206623)
- [1,2-Dimethylhydrazine co-treated with Folic Acid] results in decreased expression of G6PDX mRNA (PMID 22206623)
- Folic Acid inhibits the reaction [1,2-Dimethylhydrazine results in increased expression of GAA mRNA] (PMID 22206623)
- [1,2-Dimethylhydrazine co-treated with Folic Acid] results in decreased expression of GABARAP mRNA (PMID 22206623)
- [1,2-Dimethylhydrazine co-treated with Folic Acid] results in increased expression of GABARAPL1 mRNA (PMID 22206623)
- [1,2-Dimethylhydrazine co-treated with Folic Acid] results in increased expression of GABPB1 mRNA (PMID 22206623)
- [1,2-Dimethylhydrazine co-treated with Folic Acid] results in decreased expression of GADD45A mRNA (PMID 22206623)
- Folic Acid inhibits the reaction [1,2-Dimethylhydrazine results in increased expression of GADD45GIP1 mRNA] (PMID 22206623)
- [1,2-Dimethylhydrazine co-treated with Folic Acid] results in decreased expression of GAK mRNA (PMID 22206623)
- [1,2-Dimethylhydrazine co-treated with Folic Acid] results in decreased expression of GALE mRNA (PMID 22206623)
- [1,2-Dimethylhydrazine co-treated with Folic Acid] results in decreased expression of GALK1 mRNA (PMID 22206623)
- [1,2-Dimethylhydrazine co-treated with Folic Acid] results in decreased expression of GALNT12 mRNA (PMID 22206623)
- [1,2-Dimethylhydrazine co-treated with Folic Acid] results in increased expression of GALNT2 mRNA (PMID 22206623)
- [1,2-Dimethylhydrazine co-treated with Folic Acid] results in increased expression of GANAB mRNA (PMID 22206623)
- [1,2-Dimethylhydrazine co-treated with Folic Acid] results in decreased expression of GAPDH mRNA (PMID 22206623)
- [1,2-Dimethylhydrazine co-treated with Folic Acid] results in decreased expression of GAPVD1 mRNA (PMID 22206623)
- [1,2-Dimethylhydrazine co-treated with Folic Acid] results in increased expression of GAR1 mRNA (PMID 22206623)
- [1,2-Dimethylhydrazine co-treated with Folic Acid] results in increased expression of GARS1 mRNA (PMID 22206623)
- [1,2-Dimethylhydrazine co-treated with Folic Acid] results in decreased expression of GAS2L1 mRNA (PMID 22206623)
- [1,2-Dimethylhydrazine co-treated with Folic Acid] results in decreased expression of GAS6 mRNA (PMID 22206623)
- Folic Acid inhibits the reaction [1,2-Dimethylhydrazine results in increased expression of GATAD2A mRNA] (PMID 22206623)
- [1,2-Dimethylhydrazine co-treated with Folic Acid] results in decreased expression of GATD1 mRNA (PMID 22206623)
- [1,2-Dimethylhydrazine co-treated with Folic Acid] results in increased expression of GATD3A mRNA (PMID 22206623)
- [1,2-Dimethylhydrazine co-treated with Folic Acid] results in decreased expression of GBE1 mRNA (PMID 22206623)
- [1,2-Dimethylhydrazine co-treated with Folic Acid] results in decreased expression of GBP2B mRNA (PMID 22206623)
- [1,2-Dimethylhydrazine co-treated with Folic Acid] results in decreased expression of GCAT mRNA (PMID 22206623)
- Folic Acid inhibits the reaction [1,2-Dimethylhydrazine results in increased expression of GCH1 mRNA] (PMID 22206623)
- [1,2-Dimethylhydrazine co-treated with Folic Acid] results in decreased expression of GCHFR mRNA (PMID 22206623)
- [1,2-Dimethylhydrazine co-treated with Folic Acid] results in decreased expression of GCLC mRNA (PMID 22206623)
- [1,2-Dimethylhydrazine co-treated with Folic Acid] results in increased expression of GCN1 mRNA (PMID 22206623)
- Folic Acid inhibits the reaction [1,2-Dimethylhydrazine results in increased expression of GDI1 mRNA] (PMID 22206623)
- Folic Acid inhibits the reaction [1,2-Dimethylhydrazine results in decreased expression of GDI2 mRNA] (PMID 22206623)
- [1,2-Dimethylhydrazine co-treated with Folic Acid] results in decreased expression of GDPD1 mRNA (PMID 22206623)
- [1,2-Dimethylhydrazine co-treated with Folic Acid] results in increased expression of GEM mRNA (PMID 22206623)
- [1,2-Dimethylhydrazine co-treated with Folic Acid] results in decreased expression of GEMIN7 mRNA (PMID 22206623)
- [1,2-Dimethylhydrazine co-treated with Folic Acid] results in decreased expression of GET4 mRNA (PMID 22206623)
- Folic Acid inhibits the reaction [1,2-Dimethylhydrazine results in increased expression of GFER mRNA] (PMID 22206623)
- Folic Acid inhibits the reaction [1,2-Dimethylhydrazine results in increased expression of GFOD2 mRNA] (PMID 22206623)
- [1,2-Dimethylhydrazine co-treated with Folic Acid] results in decreased expression of GFPT1 mRNA (PMID 22206623)
- [1,2-Dimethylhydrazine co-treated with Folic Acid] results in decreased expression of GFUS mRNA (PMID 22206623)
- [1,2-Dimethylhydrazine co-treated with Folic Acid] results in increased expression of GGA3 mRNA (PMID 22206623)
- [1,2-Dimethylhydrazine co-treated with Folic Acid] results in decreased expression of GGNBP2 mRNA (PMID 22206623)
- [1,2-Dimethylhydrazine co-treated with Folic Acid] results in decreased expression of GGPS1 mRNA (PMID 22206623)
- [1,2-Dimethylhydrazine co-treated with Folic Acid] results in decreased expression of GGT6 mRNA (PMID 22206623)
- [1,2-Dimethylhydrazine co-treated with Folic Acid] results in decreased expression of GHITM mRNA (PMID 22206623)
- [1,2-Dimethylhydrazine co-treated with Folic Acid] results in decreased expression of GHR mRNA (PMID 22206623)
- [1,2-Dimethylhydrazine co-treated with Folic Acid] results in decreased expression of GID8 mRNA (PMID 22206623)
- [1,2-Dimethylhydrazine co-treated with Folic Acid] results in increased expression of GIMAP6 mRNA (PMID 22206623)
- [1,2-Dimethylhydrazine co-treated with Folic Acid] results in decreased expression of GINS4 mRNA (PMID 22206623)
- [1,2-Dimethylhydrazine co-treated with Folic Acid] results in decreased expression of GIPC1 mRNA (PMID 22206623)
- [1,2-Dimethylhydrazine co-treated with Folic Acid] results in decreased expression of GIPC2 mRNA (PMID 22206623)
- Folic Acid inhibits the reaction [1,2-Dimethylhydrazine results in decreased expression of GLA mRNA] (PMID 22206623)
- Folic Acid inhibits the reaction [1,2-Dimethylhydrazine results in increased expression of GLB1 mRNA] (PMID 22206623)
- [1,2-Dimethylhydrazine co-treated with Folic Acid] results in decreased expression of GLCCI1 mRNA (PMID 22206623)
- Folic Acid inhibits the reaction [1,2-Dimethylhydrazine results in increased expression of GLG1 mRNA] (PMID 22206623)
- Folic Acid inhibits the reaction [1,2-Dimethylhydrazine results in increased expression of GLIPR2 mRNA] (PMID 22206623)
- [1,2-Dimethylhydrazine co-treated with Folic Acid] results in increased expression of GLIS2 mRNA (PMID 22206623)
- [1,2-Dimethylhydrazine co-treated with Folic Acid] results in decreased expression of GLMP mRNA (PMID 22206623)
- [1,2-Dimethylhydrazine co-treated with Folic Acid] results in decreased expression of GLOD4 mRNA (PMID 22206623)
- [1,2-Dimethylhydrazine co-treated with Folic Acid] results in decreased expression of GLOD5 mRNA (PMID 22206623)
- Folic Acid inhibits the reaction [1,2-Dimethylhydrazine results in decreased expression of GLP2R mRNA] (PMID 22206623)
- [1,2-Dimethylhydrazine co-treated with Folic Acid] results in decreased expression of GLRX mRNA (PMID 22206623)
- [1,2-Dimethylhydrazine co-treated with Folic Acid] results in decreased expression of GLRX5 mRNA (PMID 22206623)
- [1,2-Dimethylhydrazine co-treated with Folic Acid] results in decreased expression of GLS mRNA (PMID 22206623)
- [1,2-Dimethylhydrazine co-treated with Folic Acid] results in decreased expression of GLT8D1 mRNA (PMID 22206623)
- [1,2-Dimethylhydrazine co-treated with Folic Acid] results in decreased expression of GLTP mRNA (PMID 22206623)
- [1,2-Dimethylhydrazine co-treated with Folic Acid] results in decreased expression of GLUD1 mRNA (PMID 22206623)
- [1,2-Dimethylhydrazine co-treated with Folic Acid] results in decreased expression of GLYR1 mRNA (PMID 22206623)
- [1,2-Dimethylhydrazine co-treated with Folic Acid] results in decreased expression of GMCL1 mRNA (PMID 22206623)
- Folic Acid inhibits the reaction [1,2-Dimethylhydrazine results in decreased expression of GMFB mRNA] (PMID 22206623)
- Folic Acid inhibits the reaction [1,2-Dimethylhydrazine results in increased expression of GMFG mRNA] (PMID 22206623)
- [1,2-Dimethylhydrazine co-treated with Folic Acid] results in decreased expression of GMPPA mRNA (PMID 22206623)
- [1,2-Dimethylhydrazine co-treated with Folic Acid] results in decreased expression of GMPPB mRNA (PMID 22206623)
- [1,2-Dimethylhydrazine co-treated with Folic Acid] results in decreased expression of GNA11 mRNA (PMID 22206623)
- [1,2-Dimethylhydrazine co-treated with Folic Acid] results in decreased expression of GNA14 mRNA (PMID 22206623)
